5'-nucleotidase (gene NT5E, UniProt Q05927, BMDBP00159)

Organism: Bos taurus
Type: enzyme
EC: 3.1.3.35, 3.1.3.5, 3.1.3.89, 3.1.3.91, 3.1.3.99
General function: Nucleotide transport and metabolism
Specific function: Hydrolyzes extracellular nucleotides into membrane permeable nucleosides.

Associated metabolites
Guanosine; Zinc; Phosphate